TLCD4-RWDD3 (Homo sapiens): relations recorded in Comparative Toxicogenomics Database

TLCD4-RWDD3 is affected by chromium(6+) [PMID 30690063]; gold molecular entity [PMID 34973136].